Organism: Homo sapiens

Regulation collected from pathway and interaction resources:
FOXP3 (Forkhead box protein P3) regulates transcription of [this gene product] [HTRIdb; PMID 20554955]

Intercellular roles and location: intracellular, transmembrane

Target: PHTF2
Identifier: Q8N3S3
Protein name: Protein PHTF2